A KEGG ortholog group

[Diseases]
  Spondylometaphyseal dysplasia, Megarbane-Dagher-Melki type (H01830)

[Functional classification]
  KEGG Orthology (KO) > Brite Hierarchies > Protein families: genetic information processing > Mitochondrial biogenesis
  Mitochondrial biogenesis > Mitochondrial protein import machinery > Matrix > MMC/PAM proteins

The ortholog described above: mitochondrial import inner membrane translocase subunit TIM16
KEGG ortholog K17805
Symbol: PAM16, TIM16

[Genes in model organisms]
  Homo sapiens (human): PAM16
  Mus musculus (house mouse): Pam16
  Drosophila melanogaster (fruit fly): CG1409, blp
  Caenorhabditis elegans (nematode): F45G2.8
  Saccharomyces cerevisiae (budding yeast): PAM16
  Arabidopsis thaliana (thale cress): TXR1, AT5G61880
  Rattus norvegicus (rat): Pam16
  Danio rerio (zebrafish): pam16
  Schizosaccharomyces pombe (fission yeast): tim16
  Oryza sativa japonica (Japanese rice): 4348915, 9268634

[References]
  van der Laan M et al. Pam17 is required for architecture and translocation activity of the mitochondrial protein import motor. Mol Cell Biol 25:7449-58 (2005) PMID:16107694
  Kozany C et al. The J domain-related cochaperone Tim16 is a constituent of the mitochondrial TIM23 preprotein translocase. Nat Struct Mol Biol 11:234-41 (2004) PMID:14981506
